TP53TG3 (Homo sapiens): relations recorded in Comparative Toxicogenomics Database
Gene-to-gene relations here were derived automatically, often by joining two papers through a shared chemical. They need not mean that one gene acts on the other.

TP53TG3 is affected by (+)-catechin [PMID 24763279]; 2-methylcholine [PMID 21179406]; 5-aza-2'-deoxycytidine [PMID 23300844]; Arsenic Trioxide [PMID 20458559]; CGP 52608 [PMID 28238834]; aflatoxin B1 [PMID 27153756]; bis(2-ethylhexyl) phthalate [PMID 31163220]; bisphenol A [PMID 37244401]; butanal [PMID 26079696]; cisplatin [PMID 23300844]; disodium selenite [PMID 18175754]; silicon dioxide [PMID 23806026]; valproic acid [PMID 29154799].
TP53TG3 is in a complex with RORA.